# Deferoxamine
KEGG drug group DG01159

Class:
* Vitamin and mineral
* DG01692  Chelator
* DG01691  Iron chelator

Members:
* D03670  Deferoxamine (USAN)
* D01186  Deferoxamine mesylate (USP); Deferoxamine mesilate (JP19)  <JP/US>
* D07780  Deferoxamine hydrochloride (USAN)

Comment:
* ATC code: V03AC01
